Candidate Homo sapiens genes, from OCR of the figure and alias matching: IL18, IGF1, MERTK, TREM2, CD36

Caption: Dual roles of microglia in ischemic stroke. Upon the onset of ischemic stroke, quiescent microglial cells are activated in three ways. DAMPs bind to both P2PRs (P2XRs, P2YRs) and pattern recognition receptors (PRRs) (TLRs, NLRs, CLRs) on dormant microglia, inducing microglia activation. Additionally, post-stroke neuronal death leads to loss of immunosuppressants (CD200) and Chemokine (CX3CL1) on the neural surface, augmenting microglial activation. Acute stage: Microglia activates and migrates to the infarct area, exhibiting neurotoxic influences and worsening post-stroke neuroinflammation. ① Pro-inflammatory mediators released by microglia increase the BBB permeability. ② Overactivated microglia accelerate neural death. ③ Excitotoxicity is caused by excessive levels of glutamate and inflammatory chemokines. ④ Excessive phagocytosis: Surviving damaged neurons are identified by MFG-E8 (milk fat globule EGF factor 8) and combine with MerTK (Mer tyrosine kinase), inducing phagocytic cell death. Later stage: ⑤ Anti-inflammatory cytokines aid in neural repair and regeneration. ⑥ Synaptic remodeling is initiated by IL-10 via the JAK1/STAT3 signaling pathway. ⑦ Both IL-6 and IGF-1 contribute to the increasing neuronal connectivity through re-establishment of the neural network. ⑧ CD36 and TREM2 (triggering receptor expressed on myeloid cells 2) are primary phagocyte receptors on macrophages, facilitating microglial phagocytosis of post-stroke debris and DAMPs
Paper: A Comprehensive Review of the Role of the Microbiota–Gut–Brain Axis via Neuroinflammation: Advances and Therapeutic Implications for Ischemic Stroke. Hui Guo, et al. Biomolecules. 2025 Jul;15(7). PMC12292433, F3
Pathway figure: Dual roles of microglia in ischemic stroke
